Relations of Homo sapiens MYNN in Comparative Toxicogenomics Database, through Pathway Commons
This database curates links between chemicals and genes. Its gene-to-gene pairs are inferred by rule, often only because both genes are linked to the same chemical, so the cited papers may not show a direct effect.

MYNN has its expression controlled by NOG [PMID 27188386].
MYNN is affected by (-)-demecolcine [PMID 23649840]; CGP 52608 [PMID 28238834]; Gold [PMID 25523186]; Lactic Acid [PMID 30851411]; N(alpha)-methyl-L-tryptophan [PMID 31054353]; Resveratrol [PMID 23557933]; benzene [PMID 15929907]; benzo[a]pyrene diol epoxide I [PMID 20382639]; butanal [PMID 26079696]; calcitriol [PMID 21592394]; celastrol [PMID 17010675]; copper(II) oxide [PMID 22077320]; cylindrospermopsin [PMID 24921660]; dicrotophos [PMID 28302478]; dorsomorphin [PMID 27188386]; doxorubicin [PMID 29803840]; ethyl methanesulfonate [PMID 23649840]; folic acid [PMID 21867686]; formaldehyde [PMID 20655997, 23649840]; gedunin [PMID 17010675]; methyl methanesulfonate [PMID 23649840]; methylmercury chloride [PMID 28001369]; phenobarbital [PMID 19159669]; sunitinib [PMID 31533062]; testosterone [PMID 21592394].
MYNN is affected by thimerosal [PMID 27188386]; valproic acid [PMID 15901671, 23179753, 25979313, 26272509, 27188386].
MYNN is in a complex with RORA.